ndrg1b (ZFIN:ZDB-GENE-040426-1648)
GO-CAM causal activity model. Organism: Danio rerio.

Annotated activities:
- ndrg1b acts causally upstream of or within regulation of T cell differentiation [genetic interaction: PMID 27827822]
- ndrg1b acts causally upstream of or within thymus development [mutant phenotype: PMID 27827822]